# Chrnb1
Organism: Mus musculus
Protein name: Acetylcholine receptor subunit beta

Ligands in cell-cell communication lists:
Slurp1 (Secreted Ly-6/uPAR-related protein 1): listed by CellChatDB v2, OmniPath ligrecextra; SLURP signalling; secreted signaling; KEGG: mmu04080
Slurp2 (Secreted Ly-6/uPAR domain-containing protein 2): listed by CellChatDB v2, OmniPath ligrecextra; SLURP signalling; secreted signaling; KEGG: mmu04080
Acetylcholine: listed by MEBOCOST; metabolite receptor
Ach (made or released through Chat+Slc18a3): listed by NeuronChatDB; Neurotransmitter